MNXR181316: alcohol dehydrogenase [NAD(P)+]

Reaction: NADH (MNXM10) + H(+) (MNXM1) + (E)-2-pentenal (MNXM728410) = (E)-pent-2-en-1-ol (MNXM731702) + NAD(+) (MNXM8)
Mass and charge balanced.
EC numbers: 1.1.1.71 (alcohol dehydrogenase [NAD(P)(+)])

The same reaction in each source database:
- ModelSEED rxn35981 (alcohol dehydrogenase [NAD(P)+]; ALCOHOL-DEHYDROGENASE-NADP+-RXN.c.metaexp.CPD-13228_CPD-13229_NAD_NADH; alcohol dehydrogenase [NAD(P)]; alcohol:NAD(P)+ oxidoreductase; aldehyde reductase (NADPH/NADH); retinal reductase): NAD + (E)-2-pentenol = NADH + H+ + (E)-2-penten-1-al
